7-cyano-7-deazaguanine biosynthesis in Neisseria gonorrhoeae (strain NCCP11945)

Class: Purine metabolism

Member: 7-cyano-7-deazaguanine synthase, gene queC (NGK_0175), UniProt B4RQ61, EC 6.3.4.20
  7-carboxy-7-carbaguanine + NH4(+) + 2 ATP => 7-cyano-7-carbaguanine + 2 AMP + 2 diphosphate + 2 H(+) [RHEA:27982]
  7-carboxy-7-carbaguanine + ATP + H(+) => 7-carboxyadenylyl-7-carbaguanine + diphosphate [RHEA:85175]
  7-carboxyadenylyl-7-carbaguanine + NH4(+) => 7-amido-7-carbaguanine + AMP + 2 H(+) [RHEA:85179]
  7-amido-7-carbaguanine + ATP => 7-iminomethyladenylyl-7-carbaguanine + diphosphate [RHEA:85183]
  7-iminomethyladenylyl-7-carbaguanine => 7-cyano-7-carbaguanine + AMP + H(+) [RHEA:85187]
  Cofactors: Zn(2+)
  Evidence for the pathway: by sequence model
